FGFR3–TACC3 contributes to oncogenesis
FGFR3–TACC3 cancer gene fusions cause mitotic defects by removal of endogenous TACC3 from the mitotic spindle. Sourav Sarkar, et al. Open Biol. 2017 Aug;7(8):170080. PMC5577446, Figure 6

Model to explain how FGFR3–TACC3 contributes to oncogenesis. (a) FGFR3 is normally involved in signalling via MAPK and PI3K signalling cascade. Upon fusion with TACC3, FGFR3–TACC3 activates the MAPK pathway constitutively, with possible activation of PI3K. Previous work has described how either a loss or overexpression of TACC3 causes mitotic defects. (b) Work in this paper shows that FGFR3–TACC3 binds and recruits TACC3 away from the spindle. In addition to constitutive signalling, cells have defects in mitosis which together are likely to contribute to oncogenesis.

Text mining of the figure suggests these Homo sapiens genes: FGFR3, PIK3R4, PIK3R6, MAPK13, PIK3R3, MAPK12, PIK3CA, PIK3R5, MAPK14, PIK3CG, MAPK8, MAPK10, MAPK9, TACC3, MAPK1, MAPK3, MAPK11, PIK3CB, PIK3CD
